A biochemical reaction

Equation
N-Acetyl-L-glutamate 5-semialdehyde + Orthophosphate + NADP+ <=> N-Acetyl-L-glutamate 5-phosphate + NADPH + H+

Compounds
  NADPH (C00005, C21H30N7O17P3)
  NADP+ (C00006, C21H29N7O17P3)
  Orthophosphate (C00009, H3PO4)
  H+ (C00080, H)
  N-Acetyl-L-glutamate 5-semialdehyde (C01250, C7H11NO4)
  N-Acetyl-L-glutamate 5-phosphate (C04133, C7H12NO8P)

Substrate-product pairs
  NADPH / NADP+ (RC00001)
  N-Acetyl-L-glutamate 5-semialdehyde / N-Acetyl-L-glutamate 5-phosphate (RC00684)

Pathways
  Arginine biosynthesis (map00220)
  Metabolic pathways (map01100)
  Biosynthesis of secondary metabolites (map01110)
  2-Oxocarboxylic acid metabolism (map01210)
  Biosynthesis of amino acids (map01230)

Modules
  Ornithine biosynthesis, glutamate => ornithine (M00028)
  Arginine biosynthesis, glutamate => acetylcitrulline => arginine (M00845)

The reaction described above: N-acetyl-L-glutamate-5-semialdehyde:NADP+ 5-oxidoreductase (phosphrylating)
KEGG reaction R03443

Enzymes
  N-acetyl-gamma-glutamyl-phosphate reductase (EC 1.2.1.38)

Orthologs
  N-acetyl-gamma-glutamyl-phosphate reductase (argC, K00145): Arabidopsis AT2G19940; E. coli argC
  N-acetyl-gamma-glutamyl-phosphate reductase / acetylglutamate kinase (ARG56, K12659): budding yeast ARG56

Cross-references
  RHEA: 21591
